Organism: Homo sapiens
Location: Cell membrane; Multi-pass membrane protein
General function: Involved in G-protein coupled receptor protein signaling pathway
Specific function: Receptor for short chain fatty acids through a G(i)- protein-mediated inhibition of adenylyl cyclase and elevation of intracellular calcium. The rank order of potency for agonists of this receptor is acetate= propionate = butyrate > pentanoate = formate
Domains: 7tm_1 (PF00001)

Associated metabolites
Calcium

Gene Ontology
Component: cell part; integral to membrane; intrinsic to membrane; membrane part
Process: cell surface receptor linked signaling pathway; g-protein coupled receptor protein signaling pathway; signaling pathway; signaling

References
PMID 15489334, PMID 15057824, PMID 9344866, PMID 12496283, PMID 12684041

Protein: Free fatty acid receptor 2 (gene FFAR2, UniProt O15552, HMDBP02026, locus 19q13.1); also called G-protein coupled receptor 43